Relations of Homo sapiens CISD2 in Comparative Toxicogenomics Database, through Pathway Commons
Gene-to-gene relations here were derived automatically, often by joining two papers through a shared chemical. They need not mean that one gene acts on the other.

CISD2 has its expression controlled by PPARA [PMID 19710929].
CISD2 has its state changed by OGA.
CISD2 is affected by 4,4'-sulfonyldiphenol [PMID 31945527]; FR900359 [PMID 37730182]; Lactic Acid [PMID 30851411]; aflatoxin B1 [PMID 27153756]; all-trans-retinoic acid [PMID 33167477]; cyclosporin A [PMID 20106945]; dicrotophos [PMID 28302478]; doxorubicin [PMID 29803840]; enzyme inhibitor [PMID 23301498]; ethyl methanesulfonate [PMID 23649840]; ivermectin [PMID 32959892]; methyl methanesulfonate [PMID 23649840]; nickel atom [PMID 25583101]; pirinixic acid [PMID 19710929]; thimerosal [PMID 27188386]; tunicamycin [PMID 22378314, 29453283]; vorinostat [PMID 27188386].